S 3304
organism not stated, Comparative Toxicogenomics Database, MeSH C503948

S 3304 results in decreased activity of protein:
- MMP2, MMP9 (PMID 15968885)
